ADP-L-glycero-beta-D-manno-heptose biosynthesis in Gluconobacter oxydans (strain 621H) (Gluconobacter suboxydans)

Class: Nucleotide-sugar biosynthesis

Sub-pathway: ADP-L-glycero-beta-D-manno-heptose from D-glycero-beta-D-manno-heptose 7-phosphate
Step 1 of 4: Bifunctional protein HldE, gene hldE (GOX1023), UniProt Q5FS52, EC 2.7.1.167, 2.7.7.70
  D-glycero-beta-D-manno-heptose 7-phosphate + ATP = D-glycero-beta-D-manno-heptose 1,7-bisphosphate + ADP + H(+) [RHEA:27473]
  D-glycero-beta-D-manno-heptose 1-phosphate + ATP + H(+) = ADP-D-glycero-beta-D-manno-heptose + diphosphate [RHEA:27465]
  Function: Catalyzes the phosphorylation of D-glycero-D-manno-heptose 7-phosphate at the C-1 position to selectively form D-glycero-beta-D-manno-heptose-1,7-bisphosphate.
  Function: Catalyzes the ADP transfer from ATP to D-glycero-beta-D-manno-heptose 1-phosphate, yielding ADP-D-glycero-beta-D-manno-heptose.
  Evidence for the pathway: by sequence model
Step 3 of 4: Bifunctional protein HldE, gene hldE (GOX1023), UniProt Q5FS52, EC 2.7.1.167, 2.7.7.70
  D-glycero-beta-D-manno-heptose 7-phosphate + ATP = D-glycero-beta-D-manno-heptose 1,7-bisphosphate + ADP + H(+) [RHEA:27473]
  D-glycero-beta-D-manno-heptose 1-phosphate + ATP + H(+) = ADP-D-glycero-beta-D-manno-heptose + diphosphate [RHEA:27465]
  Evidence for the pathway: by sequence model
